MNXR200520: reaction in the MetaNetX namespace

Reaction: 6-hydroxymethyl-5,6,7,8-tetrahydropterin + NADP(+) = H(+) + 6-hydroxymethyl-7,8-dihydropterin + NADPH
Mass and charge balanced.
Compounds:
- 6-hydroxymethyl-5,6,7,8-tetrahydropterin (MNXM1560146; metacycM:CPD-26625), C7H11N5O2, charge 0, SMILES NC1=NC2=C(NC(CO)CN2)C(=O)N1
- NADP(+) (MNXM5; chebi:58349), C21H25N7O17P3, charge -3, SMILES NC(=O)C1=CC=C[N+]([C@@H]2O[C@H](COP(=O)([O-])OP(=O)([O-])OC[C@H]3O[C@@H](N4C=NC5=C4N=CN=C5N)[C@H](OP(=O)([O-])[O-])[C@@H]3O)[C@@H](O)[C@H]2O)=C1
- H(+) (MNXM1; mnx:PROTON), H, charge 1, SMILES [H+]
- 6-hydroxymethyl-7,8-dihydropterin (MNXM728662; chebi:44841), C7H9N5O2, charge 0, SMILES NC1=NC2=C(N=C(CO)CN2)C(=O)N1
- NADPH (MNXM738702; chebi:57783), C21H26N7O17P3, charge -4, SMILES NC(=O)C1=CN([C@@H]2O[C@H](COP(=O)([O-])OP(=O)([O-])OC[C@H]3O[C@@H](N4C=NC5=C4N=CN=C5N)[C@H](OP(=O)([O-])[O-])[C@@H]3O)[C@@H](O)[C@H]2O)C=CC1
EC numbers: 1.5.1

The same reaction in each source database:
- MetaCyc RXN-24068: 6-hydroxymethyl-5,6,7,8-tetrahydropterin + NADP+ <= 6-(hydroxymethyl)-7,8-dihydropterin + NADPH + H+
